MNXR132187: cyclomaltodextrin glucanotransferase

Reaction: ethanol + 4-Nitrophenyl-maltodextrin = aldehydo-D-glucose + 4-Nitrophenyl-alpha-D-maltoheptaoside-4,6-O-ethylidene
Not balanced or not checked.
Compounds:
- ethanol (MNXM1108092; chebi:16236), C2H6O, charge 0, SMILES CCO
- 4-Nitrophenyl-maltodextrin (MNXM163200; sabiorkM:25568)
- aldehydo-D-glucose (MNXM1364062; chebi:42758), C6H12O6, charge 0, SMILES O=C[C@H](O)[C@@H](O)[C@H](O)[C@H](O)CO
- 4-Nitrophenyl-alpha-D-maltoheptaoside-4,6-O-ethylidene (MNXM162906; sabiorkM:20926)
EC numbers: 2.4.1.19 (cyclomaltodextrin glucanotransferase)

The same reaction in each source database:
- SABIO-RK 13629: Glucose + 4-Nitrophenyl-alpha-D-maltoheptaoside-4,6-O-ethylidene = Ethanol + 4-Nitrophenyl-maltodextrin
